4-aminobutyraldehyde
Homo sapiens, Comparative Toxicogenomics Database, MeSH C006509

Interactions in context:
- ALDH9A1 protein results in increased metabolism of 4-aminobutyraldehyde (PMID 8645224)
